# alpha-amylase
EC 3.2.1.1
Class: Hydrolases > Glycosylases > Glycosidases, i.e. enzymes that hydrolyse O- and S-glycosyl compounds
Systematic name: 4-alpha-D-glucan glucanohydrolase
Also called: glycogenase; alpha amylase; endoamylase; Taka-amylase A; 1,4-alpha-D-glucan glucanohydrolase

[Reaction]
* Endohydrolysis of (1->4)-alpha-D-glucosidic linkages in polysaccharides containing three or more (1->4)-alpha-linked D-glucose units

[Reactions in KEGG]
* Starch + H2O <=> Dextrin + Starch (R02108)
* Starch <=> Dextrin + Maltose (R02112)
* Starch(n+m) + H2O <=> Starch(n) + Starch(m) (R06209)
* Maltodextrin + H2O <=> Maltose (R11262)

[Pathways]
* Starch and sucrose metabolism (map00500)
* Metabolic pathways (map01100)
* Biosynthesis of secondary metabolites (map01110)

[Comment]
* Acts on starch, glycogen and related polysaccharides and oligosaccharides in a random manner; reducing groups are liberated in the alpha-configuration. The term "alpha" relates to the initial anomeric configuration of the free sugar group released and not to the configuration of the linkage hydrolysed.

[Orthologs]
* alpha-amylase (K07405)
* alpha-amylase (AMY, amyA, K01176): human 124905666, 124905668, 128966568, 128966570, AMY1A, AMY1B, AMY1C, AMY2A, AMY2B; Arabidopsis AMY3, AMY2, AMY1; E. coli amyA, malS
* maltose alpha-D-glucosyltransferase / alpha-amylase (treS, K05343)

[History]
* EC 3.2.1.1 created 1961

[References]
* Fischer EH and Stein EA. alpha-Amylases. In: Boyer PD, Lardy H, Myrback K (eds). The Enzymes. 2nd ed. Vol. 4. New York: Academic Press; 1960. p. 313-343.
* Manners DJ. Enzymic synthesis and degradation of starch and glycogen. Adv Carbohydr Chem 17:371-430 (1962)
* SCHWIMMER S and BALLS AK. Isolation and properties of crystalline alpha-amylase from germinated barley. J Biol Chem 179:1063-74 (1949) PMID:18134570
